Hypothetical scheme of activation of the murine Hamp1 promoter
Two BMP responsive elements, STAT, and bZIP/HNF4/COUP motifs of the hepcidin promoter are critical for BMP, SMAD1, and HJV responsiveness. Jaroslav Truksa, et al. Blood. 2009 Jan 15;113(3):688-695. PMC2628375, F7

A hypothetical scheme of activation of the murine Hamp1 promoter. Fully active promoter complex requires the presence of both the SMAD1/4 complexes as well as STAT3. Elements depicted as critical reduce/impair the ability of the promoter to respond to such stimuli. Our data suggest that the proximal STAT site is crucial for IL-6 responsiveness, and there seems to be another weaker as yet unidentified modulatory site between proximal 140 and 260 bp (question mark). On the other hand, proximal BMP-RE1, unidentified proximal modulatory site between 140 and 260 bp (question mark) and distal BMP-RE2/bZIP/HNF4/COUP are critical for the BMP/SMAD1/HJV pathway. The absence of any critical responsive element leads to a decrease in basal expression of hepcidin promoter, thereby, affecting the total response of the promoter to all stimuli even if the actual ability to respond is not compromised. The assembly of multiple transcription factors in an activation complex would explain the crosstalk between the inflammatory pathway and BMP/SMAD1/HJV pathway even though the actual responsive elements are quite distinct. Furthermore, our data suggest that there are additional accessory proteins that facilitate formation of a fully active promoter complex by binding to the region flanking the BMPRE2/bZIP/HNF4α/COUP motifs. The scheme for the human HAMP promoter would be similar and require the distal −2.3 to −2.5 kb region.

Candidate Homo sapiens genes, from OCR of the figure and alias matching: HJV, SMAD1, SMAD4, STAT3
